Organism: Desulfovibrio vulgaris str. Miyazaki F
Source: RegPrecise 3
Regulator type: Transcription factor
Size: 13 genes in 4 operons
Method: comparative genomics reconstruction; positions are relative to the first gene's start codon

Regulated operons:
- DVU0540-DVU0539. Site: TGCTAACTCGCGGCAGCA at -175 (score 4.8). Genes: DVU0540 (DvMF_2602): integral membrane sensor signal transduction histidine kinase; DVU0539 (DvMF_2601): two component, sigma54 specific, transcriptional regulator, Fis family.
- DVU0943-DVU0944-DVU0540-DVU0539. Sites: TGCATACCCGCGGAGGCA at -209 (score 4.5); TGCAAACTTCAGTTTGCG at -164 (score 5.3). Genes: DVU0943 (DvMF_1363): Uncharacterized membrane protein family UPF0324; DVU0944 (DvMF_1362): hypothetical protein; DVU0540 (DvMF_1361): integral membrane sensor signal transduction histidine kinase; DVU0539 (DvMF_1360): two component, sigma54 specific, transcriptional regulator, Fis family.
- DvMF_2603-DvMF_2604-DvMF_2605. Site: TGCTGCCGCGAGTTAGCA at -353 (score 4.8). Genes: DvMF_2603: Uncharacterised membrane protein family UPF0324; DvMF_2604: hypothetical protein; DvMF_2605: hypothetical protein.
- DVU0943-DVU0944-DVU0540-DVU0539. Site: TGCCTTTTCGAGTTGGCA at -238 (score 4.4). Genes: DVU0943 (DvMF_2092): Uncharacterized membrane protein family UPF0324; DVU0944 (DvMF_2093): hypothetical protein; DVU0540 (DvMF_2094): integral membrane sensor signal transduction histidine kinase; DVU0539 (DvMF_2095): two component, sigma54 specific, transcriptional regulator, Fis family.

Regulon: DVU0539/DVU0946 regulon
Regulator family: Fis
Regulator locus tag: DvMF_2095, DvMF_1360, DvMF_2601
Regulog: DVU0539/DVU0946 - Desulfovibrionales
